MNXR193204: reaction in the MetaNetX namespace

Reaction: alpha-L-glycero-L-galacto-octulonopyranose = L-glycero-L-galacto-octuluronate
Mass and charge balanced.

The same reaction in each source database:
- MetaCyc RXN-21537: keto-L-glycero-L-galacto-octuluronate <=> alpha-L-glycero-L-galacto-octulonopyranose
